Drug: Doretinel (USAN/INN)
KEGG drug D03894

## Properties
  Formula: C24H30O2
  Exact mass: 350.2246
  Mol weight: 350.4938

## Efficacy
  Keratolytic

## Class
  Vitamin and mineral
  DG01604  Retinol derivative

## Classification
  Drug groups > Vitamin and mineral > DG01604  Retinol derivative

## Comment
  Antikeratinizing agent

## Cross-references
  CAS: 104561-36-6
  PubChem: 17397978
  LigandBox: D03894
